Relations between molecules in a Homo sapiens pathway from NetPath.
These relations were computed from reaction records, so a cited paper may support only one of the underlying steps.

- AKT1 changes the state of BAD [PMID 9346240, 9381178, 9580112, 9636168, 9651683, 10082559 and 121 more]; FOXO3 [PMID 10102273, 10358075, 10910908, 10995739, 11154281, 11875118 and 90 more].
- JAK2 changes the state of STAT5A [PMID 7521688, 7537213, 7608147, 7720707, 7744007, 8197455 and 182 more]; STAT5B [PMID 7521688, 7537213, 7608147, 7720707, 7744007, 8197455 and 51 more].
- PRKACA changes the state of BAD [PMID 10230394, 10558990, 10611223, 10926925, 10949026, 10976111 and 136 more].
- SRC changes the state of STAT3 [PMID 8626374, 9153303, 9154828, 9305919, 9344858, 9355737 and 423 more].
- AKT1 controls phosphorylation of BAD [PMID 9346240, 9381178, 9580112, 9636168, 9651683, 10082559 and 118 more]; FOXO3 [PMID 10102273, 10358075, 10910908, 10995739, 11154281, 11875118 and 88 more].
- JAK2 controls phosphorylation of PPP2CA [PMID 11440634]; STAT5A [PMID 7537213, 7720707, 8671609, 8977232, 9153303, 9389692 and 147 more]; STAT5B [PMID 7537213, 7720707, 8671609, 8977232, 9153303, 9389692 and 15 more].
- LCK controls phosphorylation of CSF2RB [PMID 7896837].
- LYN controls phosphorylation of CSF2RB [PMID 7896837, 10329850, 10672044, 11823534].
- MAPK1 controls phosphorylation of BCL2 [PMID 9312139, 9735392, 10567572, 10669763, 10677502, 10766756 and 19 more]; GATA1 [PMID 15967790]; GATA2 [PMID 7876160].
- MAPK3 controls phosphorylation of BCL2 [PMID 9312139, 9735392, 10567572, 10669763, 10677502, 10766756 and 19 more]; GATA1 [PMID 15967790].
- MAPK8 controls phosphorylation of BAD [PMID 14673001, 14967141, 15470142].
- PAK1 controls phosphorylation of BAD [PMID 10558990, 10611223, 10926925, 10976111, 11020382, 11085518 and 137 more].
- PRKACA controls phosphorylation of BAD [PMID 10230394, 10558990, 10611223, 10926925, 10949026, 10976111 and 136 more]; BCL2 [PMID 7929424, 9115213, 11158204]; RAF1 [PMID 7935389, 8288587, 8321321, 8349614, 8637718, 8816453 and 101 more].
- RAF1 controls phosphorylation of BAD [PMID 8929531, 8929532, 10558990, 10611223, 10926925, 10976111 and 136 more].
- SRC controls phosphorylation of STAT3 [PMID 8626374, 9153303, 9154828, 9305919, 9344858, 9484840 and 412 more].
- TEC controls phosphorylation of VAV1 [PMID 7651724].
- Found in complexes with one another: PIK3R1, PIK3R2.
- Found in complexes with one another: PIK3R1, PTPN11 [PMID 8943348].
- Found in complexes with one another: GRB2, SOS1 [PMID 8112292, 9489702, 9716598, 11071869, 11377828, 11777939 and 6 more].
- Found in complexes with one another: RARA, RXRA [PMID 8616895, 10698945, 14681455, 21152046].
- AKT1 interacts with CREB1 [PMID 9829964, 12519783].
- BAD interacts with BCL2L1 [PMID 7834748, 8929531, 9305851, 9388232, 9389483, 9824152 and 38 more]; BCL2 [PMID 7834748, 8929531, 9130713, 9305851, 9388232, 9463381 and 9 more]; YWHAQ [PMID 8929531, 9369453, 10611223, 11697890, 15280438, 15694340 and 5 more].
- BAX interacts with BCL2 [PMID 8358790, 9111042, 9115213, 9130713, 9388232, 9463381 and 24 more].
- BCL2L11 interacts with YWHAB [PMID 16282323].
- CBL interacts with CRKL [PMID 7545163, 8524328, 8621483, 8626543, 8662998, 8943292 and 34 more]; CRK [PMID 8524328, 8621483, 8626404, 8626543, 8662998, 8683103 and 19 more]; FYN [PMID 7642581, 7782294, 8621719, 8626543, 8662998, 8900205 and 15 more]; GRB2 [PMID 7537740, 7544353, 7592693, 7642581, 7791764, 8083187 and 68 more]; HCK [PMID 8995358, 10092522, 11896602, 22974441]; PIK3R1 [PMID 7499208, 7544353, 7642581, 7791764, 8612729, 8621719 and 52 more]; PIK3R2 [PMID 7499208, 7629144, 8621719, 8662998, 8995358, 9092574 and 11 more].
- CISH interacts with CSF2RB [PMID 7796808].
- CRKL interacts with PTPN11 [PMID 9344843, 9660791, 11466412, 23397142]; RAPGEF1 [PMID 8621483, 8943292, 9067577, 9129019, 9178909, 9311917 and 15 more]; SHC1 [PMID 9344843, 9461587].
- CSF2RB interacts with FCER1G [PMID 19098920]; FES [PMID 7896837, 8631962]; FYN [PMID 9195918]; HCK [PMID 9195918, 11823534]; IL3RA [PMID 8649415, 29374162]; IL3 [PMID 7957082, 8649415, 9278420, 18692472, 29374162]; JAK1 [PMID 9516124, 11557047, 15194700, 15988755, 21965659]; JAK2 [PMID 7527392, 7602114, 7775438, 7896837, 10772872, 16437163 and 2 more]; LYN [PMID 7636265, 7722458, 8666899, 9973406, 11823534]; PRKCB, RACK1 [PMID 10490850]; PTPN11 [PMID 9162089, 9254654, 9973406, 15194700]; PTPN6 [PMID 7528537, 8246974, 9162089]; SHC1 [PMID 10704825, 10891441, 15194700, 16437163]; SYK [PMID 8666899]; YWHAZ [PMID 8278375, 10477722].
- DNM1 interacts with PIK3R1 [PMID 11341978].
- DOK1 interacts with PTPRC [PMID 19481264].
- GAB1 interacts with PIK3R1 [PMID 8596638, 9632795, 9658397, 9804835, 9891995, 10978177 and 7 more]; PTPN11 [PMID 8596638, 9632795, 9658397, 9804835, 10788507, 11278704 and 17 more].
- GAB2 interacts with GRB2 [PMID 9660791, 9885561, 9973481, 10391903, 10849428, 10913131 and 18 more]; PIK3R1 [PMID 9660791, 9885561, 9973481, 10068651, 10849428, 10871282 and 13 more]; PPP3CA [PMID 18586679]; PTPN11 [PMID 8596638, 9660791, 9885561, 10068651, 10391903, 10788507 and 24 more]; PTPN6 [PMID 11812650, 11895767]; SHC1 [PMID 9885561, 10704825, 11782427, 12135708, 14982882]; SYK [PMID 16371368].
- GRB2 interacts with PTPN11 [PMID 7522233, 7523381, 7534299, 8041791, 8647120, 8702859 and 32 more]; SHC1 [PMID 7505797, 7514169, 7515480, 7516467, 7524086, 7529871 and 115 more]; SOS1 [PMID 7510700, 7514169, 7516467, 7527391, 7559490, 7628388 and 64 more]; VAV1 [PMID 7525306, 7651724, 7809090, 8621483, 8647120, 8900182 and 7 more].
- HRAS interacts with PIK3CD [PMID 9113989, 10922060, 11739523, 22020336].
- IL3 interacts with IL3RA [PMID 7957082, 8649415, 9278420, 29374162].
- IL3RA interacts with JAK1, JAK2 [PMID 15988755].
- INPP5D interacts with PTPN11 [PMID 9110989, 11157475, 11453982]; SHC1 [PMID 8643691, 10194451, 10358772, 10570274, 10704825, 10748054 and 8 more].
- JAK2 interacts with PPP2CA [PMID 11440634]; TEC [PMID 9178903, 9473212].
- LYN interacts with SYK [PMID 7831290, 8666899, 10469124, 19285079].
- MAP2K1 interacts with RAF1 [PMID 1326789, 7527398, 8413257, 8621729, 9311917, 9677429 and 28 more].
- PIK3CD interacts with PIK3R1 [PMID 9113989, 10358772, 18641334, 21827948, 22020336, 24165795 and 4 more]; PIK3R2 [PMID 9113989, 10358772, 19380743].
- PIK3R1 interacts with PTPN11 [PMID 8647120, 9361008, 9565634, 9590209, 9632795, 9660791 and 9 more]; TEC [PMID 9178903].
- PIK3R2 interacts with PTPN11 [PMID 9590209, 9632795, 9660791, 16371368, 19380743, 35384245].
- PILRB interacts with PTPN11 [PMID 10327049, 11812650]; PTPN6 [PMID 9632768, 11812650].
- PPP2CA interacts with STAT5A, STAT5B [PMID 11440634].
- PTK2 interacts with PXN [PMID 7561682, 8922390, 9054445, 9418872, 9422762, 9442086 and 28 more].
- PTPN11 interacts with SOS1 [PMID 9344843, 9632781, 16371368, 20473329].
- PXN interacts with VCL [PMID 7534286, 7566975, 8922390, 9054445, 10330411, 19492042 and 5 more].
- RAPGEF1 interacts with SHC1 [PMID 9344843].
- Each of RARA, RXRA interacts with STAT5A [PMID 12393611].
- SHC1 interacts with SOS1 [PMID 7520523, 7559490, 7760801, 8021500, 8235613, 8490966 and 16 more].
- SOCS2 interacts with SOCS3 [PMID 16199887].
- SRC interacts with STAT3 [PMID 8657134, 9582023, 12244095, 14963038, 15313931, 15735682 and 3 more].
- TEC interacts with VAV1 [PMID 7651724, 11328862].

Genes (70): AKT1, BAD, BAX, BCL2, BCL2L1, BCL2L11, CBL, CISH, CREB1, CRK, CRKL, CSF2RB, DNM1, DOK1, FCER1G, FES, FOXO3, FYN, GAB1, GAB2, GATA1, GATA2, GRB2, HCK, HRAS, IL3, IL3RA, INPP5D, JAK1, JAK2, LCK, LYN, MAP2K1, MAPK1, MAPK3, MAPK8, PAK1, PIK3CD, PIK3R1, PIK3R2, PILRB, PPP2CA, PPP3CA, PRKACA, PRKCB, PTK2, PTPN11, PTPN6, PTPRC, PXN, RACK1, RAF1, RAPGEF1, RARA, RXRA, SHC1, SOCS2, SOCS3, SOS1, SRC, STAT3, STAT5A, STAT5B, SYK, TEC, VAV1, VCL, YWHAB, YWHAQ, YWHAZ

Pathway: IL3